nitrate reduction IV (dissimilatory) (PWY-5674)

Organism: Pseudomonas aeruginosa PAO1
Source: PAMDB

Proteins:
nitrite reductase precursor cytochrome oxidase; cytochrome cd1 (nirS, PA0519); Respiratory nitrate reductase 1 alpha chain (narG, PA3875); Respiratory nitrate reductase 1 beta chain (narH, PA3874); Nitrate reductase molybdenum cofactor assembly chaperone NarJ (narJ, PA3873); Respiratory nitrate reductase 1 gamma chain (narI, PA3872); Periplasmic nitrate reductase (napA, PA1174)

Metabolites:
nitrate; H2O; ammonia; nitrite; H+